Possible Homo sapiens genes, matched automatically to the figure's text: PSEN2, CREBBP, EIF4E, OPN1LW, PAG1, PCBP4, EP300, AD5, CREB1, CREB3, CREB5, CREB3L1, CREB3L2, CREB3L3, CREB3L4, CREM, ATF1, ATF2, APP, CD63, CYP11B1

Caption: Transcriptional regulation of the CYP11B1 gene by the CREB family. The CREB family, including CREB and CREM, is involved in the regulation of gene expression of CYP11B1, a cortisol synthase. CREB has been identified as a component of the transcription factor complex with p300 and CBP, but the other components are still unknown.
Paper: Molecular Mechanisms of Functional Adrenocortical Adenoma and Carcinoma: Genetic Characterization and Intracellular Signaling Pathway. Hiroki Shimada, et al. Biomedicines. 2021 Aug;9(8):892. PMC8389593, F7
Pathway figure: Molecular Mechanisms of Functional Adrenocortical Adenoma and Carcinoma: Genetic Characterization and Intracellular Signaling Pathway
